EC 2.6.1.84: arginine-pyruvate transaminase (BRENDA)
Reaction: L-arginine + pyruvate = 5-guanidino-2-oxopentanoate + L-alanine
Class: Transferases > Transferring nitrogenous groups > Transaminases
Synonyms: arginine/lysine:pyruvate transaminase, arginine:pyruvate transaminase, aruF mutant, AruH, ATASE, L-arginine inducible arginine:pyruvate transaminase, L-arginine:pyruvate transaminase
BRENDA pathways: arginine metabolism
KEGG pathways: Arginine and proline metabolism
MetaCyc pathways: L-arginine degradation IX (arginine:pyruvate transaminase pathway)

Protein in Pseudomonas aeruginosa: aruH (Q9HUI9) (and several strains derived thereof, gene aruH) [Yang 2007a]; gene aruH [Yang 2007b]; studied in [Chou 2010]
Reaction and mechanism in Pseudomonas aeruginosa: L-arginine + pyruvate = 5-guanidino-2-oxopentanoate + L-alanine (aruF mutant with inducible L-arginine:pyruvate transaminase activity) [Yang 2007a]; L-arginine + pyruvate = 5-guanidino-2-oxopentanoate + L-alanine (ping-pong kinetic mechanism) [Yang 2007b]; L-arginine + pyruvate = 5-guanidino-2-oxopentanoate + L-alanine (AruH catalyzes the first step of the arginine transaminase pathway, representing one of the multiple pathways for L-arginine catabolism) [Yang 2007b]
Natural substrates and products in Pseudomonas aeruginosa: arginine utilization proceeds via multiple catabolic pathways in the organism, the enzyme is involved in the arginine transaminase pathway, regulation of arginine-responsive induction of the arginine transaminase pathway, arginine metabolism, overview [Yang 2007a]; knockout of aruH and aruI, which encode an arginine:pyruvate transaminase and a 2-ketoarginine decarboxylase in an operon, also abolishes the ability of the aruF mutant to grow on L-arginine [Yang 2007a]; L-arginine + pyruvate -> 5-guanidino-2-oxopentanoate + L-alanine (AruH catalyzes the first step of the arginine transaminase pathway, representing one of the multiple pathways for L-arginine catabolism) [Yang 2007b]; L-arginine + pyruvate -> 5-guanidino-2-oxopentanoate + L-alanine (AruH catalyzes the first step in the arginine transaminase pathway, converting the substrates L-arginine and pyruvate into 2-ketoarginine and L-alanine, AruH may have a broader physiological function in amino acid catabolism) [Yang 2007b]
Substrates and products in Pseudomonas aeruginosa: L-arginine + pyruvate -> 5-guanidino-2-oxopentanoate + L-alanine [Yang 2007a]; AruH is also an L-ATase, overview [Yang 2007a]; L-arginine + pyruvate -> 5-guanidino-2-oxopentanoate + L-alanine (product: product identification by mass spectrometry) [Yang 2007b]; L-arginine + pyruvate -> 5-guanidino-2-oxopentanoate + L-alanine (broad substrate specificity, preference in decreasing order: L-arginine, L-lysine, L-methionine, L-leucine, L-ornithine, L-glutamine; product: detected by HPLC and mass spectrometry) [Yang 2007b]; L-glutamine + pyruvate -> 2-oxoglutaramate + L-alanine (broad substrate specificity, preference in decreasing order: L-arginine, L-lysine, L-methionine, L-leucine, L-ornithine, L-glutamine) [Yang 2007b]; L-glutamine + pyruvate -> ? [Yang 2007b]; L-leucine + pyruvate -> 4-methyl-2-oxopentanoate + L-alanine [Yang 2007b]; L-leucine + pyruvate -> 4-methyl-2-oxopentanoate + L-alanine (broad substrate specificity, preference in decreasing order: L-arginine, L-lysine, L-methionine, L-leucine, L-ornithine, L-glutamine) [Yang 2007b]; L-lysine + pyruvate -> DELTA1-piperidine-2-carboxylate + L-alanine (broad substrate specificity, preference in decreasing order: L-arginine, L-lysine, L-methionine, L-leucine, L-ornithine, L-glutamine; product: mass spectrometry analysis, implies that AruH may have broader physiological functions in amino acid catabolism) [Yang 2007b]; L-lysine + pyruvate -> DELTA1-piperideine-2-carboxylate + L-alanine (product: product identification by mass spectrometry) [Yang 2007b]; L-methionine + pyruvate -> 4-methylthio-2-oxobutanoate + L-alanine (broad substrate specificity, preference in decreasing order: L-arginine, L-lysine, L-methionine, L-leucine, L-ornithine, L-glutamine) [Yang 2007b]; L-methionine + pyruvate -> 4-methylthio-2-oxo-butanoate + L-alanine [Yang 2007b]; L-ornithine + pyruvate -> 5-amino-2-oxopentanoate + L-alanine (broad substrate specificity, preference in decreasing order: L-arginine, L-lysine, L-methionine, L-leucine, L-ornithine, L-glutamine) [Yang 2007b]; L-ornithine + pyruvate -> ? [Yang 2007b]; broad substrate specificity in an descending order of preference: Arg, Lys, Met, Leu, Orn, Gln [Yang 2007b]
Cofactors in Pseudomonas aeruginosa: pyridoxal 5'-phosphate (dependent on) [Yang 2007b]
Activators (+) in Pseudomonas aeruginosa: L-arginine (induces the L-ATase activity at least 76fold in an aruF mutant strain, but not in the wild-type strain PAO1) [Yang 2007a]
Inhibitors (-) in Pseudomonas aeruginosa: borate/NaOH buffer (strong inhibition at pH 9.0) [Yang 2007b]
KM in Pseudomonas aeruginosa: kinetics [Yang 2007b]; catalytic efficiency kcat/KM 24.1 mM/s for pyruvate and 2.8 mM/s for arginine [Yang 2007b]; 1.6 mM for pyruvate (pH 9.0, 37°C) [Yang 2007b]; 1.6 mM for pyruvate (pH 9.0, 37°C, coupled reaction with NAD+ and L-alanine dehydrogenase) [Yang 2007b]; 2.8 mM for L-arginine (pH 9.0, 37°C) [Yang 2007b]; 13.9 mM for L-arginine (pH 9.0, 37°C, coupled reaction with NAD+ and L-alanine dehydrogenase) [Yang 2007b]
kcat in Pseudomonas aeruginosa: catalytic efficiency kcat/KM 24.1 mM/s for pyruvate and 2.8 mM/s for arginine [Yang 2007b]; 38.6 s-1 for L-arginine (pH 9.0, 37°C) [Yang 2007b]; 38.6 s-1 for pyruvate (calculated, pH 9.0, 37°C, coupled reaction with NAD+ and L-alanine dehydrogenase) [Yang 2007b]; 38.6 s-1 for L-arginine (calculated, pH 9.0, 37°C, coupled reaction with NAD+ and L-alanine dehydrogenase) [Yang 2007b]
Specific activity in Pseudomonas aeruginosa: a coupled reaction assay with NAD+ and L-alanine dehydrogenase [Yang 2007b]
Variants in Pseudomonas aeruginosa: construction of the PA4976 aruH knockout mutant [Yang 2007a]
Subunits in Pseudomonas aeruginosa: dimer (2 * 43000, recombinant enzyme, SDS-PAGE) [Yang 2007b]; homodimer (2 * 43000, SDS-PAGE, His-tagged) [Yang 2007b]
Molecular weight in Pseudomonas aeruginosa: 43000 Da (2 * 43000, recombinant enzyme, SDS-PAGE) [Yang 2007b]; 43000 Da (2 * 43000, SDS-PAGE, His-tagged) [Yang 2007b]; 79300 Da (recombinant enzyme, gel filtration) [Yang 2007b]; 79300 Da (native enzyme, gel filtration, apparent mass, indicating that His-tagged AruH is a homodimer) [Yang 2007b]
pH optimum in Pseudomonas aeruginosa: 9 [Yang 2007b]; 9 (in borate/NaOH buffer) [Yang 2007b]
pH range in Pseudomonas aeruginosa: 7.5-9.5 (activity range) [Yang 2007b]
Temperature optimum in Pseudomonas aeruginosa: 42 °C [Yang 2007b]; 42 °C (sharp inactivation above) [Yang 2007b]
Temperature range in Pseudomonas aeruginosa: 20-42 °C (the enzyme is prone to sharp thermal inactivation above this temperature) [Yang 2007b]
Cloning in Pseudomonas aeruginosa: gene aruH or PA4976, location in the aruIH locus [Yang 2007a]; gene aruH, overexpression of soluble His-tagged enzyme in Escherichia coli [Yang 2007b]; overexpressed in Escherichia coli [Yang 2007b]; used in complementation experiments [Chou 2010]
Purification in Pseudomonas aeruginosa: recombinant enzyme, to homogeneity, using HisTrap HP kit, anion exchange chromatography Mono Q [Yang 2007b]; recombinant His-tagged AruH from Escherichia coli to homogeneity by affinity and anion exchange chromatography [Yang 2007b]
Names used in Pseudomonas aeruginosa: arginine:pyruvate transaminase [Yang 2007a, Yang 2007b]; aruF mutant [Yang 2007a]; AruH [Yang 2007a, Yang 2007b, Chou 2010]; ATASE (detected, when pyruvate is used as the amino group acceptor) [Yang 2007a]; L-arginine inducible arginine:pyruvate transaminase [Yang 2007a]; arginine/lysine:pyruvate transaminase [Chou 2010]; L-arginine:pyruvate transaminase [Chou 2010]

Protein in Pseudomonas aeruginosa PAO4558: studied in [Yang 2007a]
Natural substrates and products in Pseudomonas aeruginosa PAO4558: arginine utilization proceeds via multiple catabolic pathways in the organism, the enzyme is involved in the arginine transaminase pathway, regulation of arginine-responsive induction of the arginine transaminase pathway, arginine metabolism, overview [Yang 2007a]
Substrates and products in Pseudomonas aeruginosa PAO4558: L-arginine + pyruvate -> 5-guanidino-2-oxopentanoate + L-alanine [Yang 2007a]; AruH is also an L-ATase, overview [Yang 2007a]

References:
[Yang 2007a] Yang, Z.; Lu, C.D. Functional genomics enables identification of genes of the arginine transaminase pathway in Pseudomonas aeruginosa (2007), J. Bacteriol., 189, 3945-3953.
[Yang 2007b] Yang, Z.; Lu, C.D. Characterization of an arginine:pyruvate transaminase in arginine catabolism of Pseudomonas aeruginosa PAO1 (2007), J. Bacteriol., 189, 3954-3959.
[Chou 2010] Chou, H.; Hegazy, M.; Lu, C. L-lysine catabolism is controlled by L-arginine and ArgR in Pseudomonas aeruginosa PAO1 (2010), J. Bacteriol., 192, 5874-5880.